MNXR152275: UDP-glucose 4,6-hydro-lyase (UDP-4-dehydro-6-deoxy-D-glucose-forming)

Reaction: UDP-alpha-D-glucose (MNXM1364019) = UDP-4-dehydro-6-deoxy-alpha-D-glucose (MNXM1371495) + H2O (WATER)
Mass and charge balanced.
Compounds:
- UDP-alpha-D-glucose (MNXM1364019; chebi:58885), C15H22N2O17P2, charge -2, SMILES O=C1C=CN([C@@H]2O[C@H](COP(=O)([O-])OP(=O)([O-])O[C@H]3O[C@H](CO)[C@@H](O)[C@H](O)[C@H]3O)[C@@H](O)[C@H]2O)C(=O)N1
- UDP-4-dehydro-6-deoxy-alpha-D-glucose (MNXM1371495; chebi:85329), C15H20N2O16P2, charge -2, SMILES C[C@H]1O[C@H](OP(=O)([O-])OP(=O)([O-])OC[C@H]2O[C@@H](N3C=CC(=O)NC3=O)[C@H](O)[C@@H]2O)[C@H](O)[C@@H](O)C1=O
- H2O (WATER; mnx:WATER), H2O, charge 0, SMILES [H]O[H]
EC numbers: 4.2.1.76 (UDP-glucose 4,6-dehydratase)

The same reaction in each source database:
- KEGG R00293 (UDP-glucose 4,6-hydro-lyase (UDP-4-dehydro-6-deoxy-D-glucose-forming)): UDP-glucose <=> UDP-4-dehydro-6-deoxy-D-glucose + H2O
- MetaCyc UDP-GLUCOSE-46-DEHYDRATASE-RXN: UDP-alpha-D-glucose => H2O + UDP-4-dehydro-6-deoxy-alpha-D-glucose
- MetaCyc UDP-GLUCOSE__45.45__DEHYDRATASE-RXN (UDP-GLUCOSE-46-DEHYDRATASE-RXN): UDP-alpha-D-glucose = H2O + UDP-4-dehydro-6-deoxy-alpha-D-glucose
- Rhea 21500: UDP-alpha-D-glucose = UDP-4-dehydro-6-deoxy-alpha-D-glucose + H2O
- ModelSEED rxn00215 (UDP-glucose 4,6-hydro-lyase (UDP-4-dehydro-6-deoxy-D-glucose-forming); R00293; UDP-D-glucose oxidoreductase; UDP-D-glucose-4,6-hydrolyase; UDP-GLUCOSE-4,6-DEHYDRATASE-RXN; UDP-glucose 4,6-dehydratase; UDP-glucose 4,6-hydro-lyase; UDPglucose 4,6-hydro-lyase): UDP-glucose = H2O + UDP-4-oxo-6-deoxy-D-glucose
- ModelSEED rxn27408 (UDP-D-glucose-4,6-hydrolyase; UDP-D-glucose oxidoreductase; UDP-GLUCOSE-46-DEHYDRATASE-RXN.c; UDP-glucose 4,6-dehydratase; UDP-glucose 4,6-hydro-lyase; UDP-glucose 4,6-hydro-lyase (UDP-4-dehydro-6-deoxy-D-glucose-forming)): UDP-GLUCOSE = H2O + UDP-4-oxo-6-deoxy-D-glucose
- ModelSEED rxn31097 (UDP-GLUCOSE-4,6-DEHYDRATASE-RXN; UDP-D-glucose oxidoreductase; UDP-D-glucose-4,6-hydrolyase; UDP-glucose 4,6-dehydratase; UDP-glucose 4,6-hydro-lyase; UDP-glucose 4,6-hydro-lyase (UDP-4-dehydro-6-deoxy-D-glucose-forming); UDPglucose 4,6-hydro-lyase; reac_1374): UDP-glucose = H2O + UDP-4-oxo-6-deoxy-D-glucose
